One subsystem of sintGEM, a genome-scale metabolic model of Sungouiella intermedia: 5 reactions and 4 genes.

- ATP → 3',5'-cyclic AMP + diphosphate in the cytoplasm. adenylate cyclase (EC 4.6.1.1), encoded by YJL005W.
- D-fructose [extracellular] + H+ [extracellular] → D-fructose [cytoplasm] + H+ [cytoplasm]. D-fructose transport, encoded by YHR096C or YHR096C.
- D-galactose [extracellular] + H+ [extracellular] → D-galactose [cytoplasm] + H+ [cytoplasm]. D-galactose transport, encoded by YHR096C or YHR096C or YDR536W.
- D-mannose [extracellular] + H+ [extracellular] → D-mannose [cytoplasm] + H+ [cytoplasm]. D-mannose transport, encoded by YHR096C or YHR096C.
- D-glucose [extracellular] → D-glucose [cytoplasm]. glucose transport, encoded by YHR096C or YGR289C or YHR096C or YGR289C or YDR536W. PMID 10618490.

Subsystem: Meiosis - yeast